KdgR regulon
Thermotoga maritima MSB8, RegPrecise 3

Biological process: Glucuronate utilization
Effector: 2-keto-3-deoxygluconate
Regulator family: IclR
Regulator locus tag: TM0065
Regulog: KdgR - Thermotogales
Regulator type: Transcription factor
Regulation mode: repressor
Size: 19 genes in 6 operons
Method: comparative genomics reconstruction; positions are relative to the first gene's start codon

Regulated operons:
- xtpF-xtpG-xtpK-xtpL-xtpE-aguA. Site: TGTGAAAGGAACTTTCAAA at -199 (score 6). Genes: xtpF (TM0060): Xylan oligosaccharide ABC transporter, permease component 1; xtpG (TM0059): Xylan oligosaccharide ABC transporter, permease component 2; xtpK (TM0058): Xylan oligosaccharide ABC transporter, ATP-binding protein 1; xtpL (TM0057): Xylan oligosaccharide ABC transporter, ATP-binding protein 2; xtpE (TM0056): Xylan oligosaccharide ABC transporter, substrate-binding component; aguA (TM0055): Alpha-glucuronidase (EC 3.2.1.139).
- kdgR. Site: TTTGAAAATGGTTTTCTCA at -88 (score 5.9). Genes: kdgR (TM0065): Predicted 2-keto-3-deoxygluconate-responsive regulator of glucuronate utilization, IclR family.
- uxaC-TM0063. Site: TGAGAAAACCATTTTCAAA at -32 (score 5.9). Genes: uxaC (TM0064): Uronate isomerase (EC 5.3.1.12); TM0063: hypothetical protein.
- xynA1-cenC. Site: TTTGAAAGTTCCTTTCACA at -138 (score 6). Genes: xynA1 (TM0061): Endo-1,4-beta-xylanase A precursor (EC 3.2.1.8); cenC (TM0062): Carbohydrate-binding CenC domain protein.
- xloE-xloF-xloG-xloK-xloL-xyl3-axeA. Site: TTTGAAATAATCTTTTACA at -135 (score 5.2). Genes: xloE (TM0071): Xylose oligosaccharides ABC transporter, sugar-binding protein; xloF (TM0072): Xylose oligosaccharides ABC transporter, permease protein 1; xloG (TM0073): Xylose oligosaccharides ABC transporter, permease protein 2; xloK (TM0074): Xylose oligosaccharides ABC transporter, ATP-binding protein 1; xloL (TM0075): Xylose oligosaccharides ABC transporter, ATP-binding protein 2; xyl3 (TM0076): Beta-xylosidase (EC 3.2.1.37); axeA (TM0077): Acetyl xylan esterase (EC 3.1.1.41).
- xynB. Site: TGTAAAAGATTATTTCAAA at -103 (score 5.2). Genes: xynB (TM0070): Endo-1,4-beta-xylanase B ( EC 3.2.1.8 ).
